L-arabinose 1-dehydrogenase
KEGG ortholog K13873
Symbol: araA
EC: 1.1.1.376

Reactions catalysed
  L-Arabinose + NAD+ <=> L-Arabinono-1,4-lactone + NADH + H+ (R01757)
  L-Arabinose + NADP+ <=> L-Arabinono-1,4-lactone + NADPH + H+ (R10787)

Pathways
  Ascorbate and aldarate metabolism (map00053)
  Metabolic pathways (map01100)

Functional classification
  Enzymes > 1. Oxidoreductases > 1.1  Acting on the CH-OH group of donors > 1.1.1  With NAD+ or NADP+ as acceptor > 1.1.1.376  L-arabinose 1-dehydrogenase [NAD(P)+]

Cross-references
  COG: COG0673
  GO: 0050022 0044103

References
  Moore RA et al. Contribution of gene loss to the pathogenic evolution of Burkholderia pseudomallei and Burkholderia mallei. Infect Immun 72:4172-87 (2004) doi:10.1128/IAI.72.7.4172-4187.2004
  Watanabe S et al. Cloning, expression, and characterization of bacterial L-arabinose 1-dehydrogenase involved in an alternative pathway of L-arabinose metabolism. J Biol Chem 281:2612-23 (2006) doi:10.1074/jbc.M506477200
  Watanabe S et al. Identification and characterization of L-arabonate dehydratase, L-2-keto-3-deoxyarabonate dehydratase, and L-arabinolactonase involved in an alternative pathway of L-arabinose metabolism. Novel evolutionary insight into sugar metabolism. J Biol Chem 281:33521-36 (2006) doi:10.1074/jbc.M606727200
